PF-4708671
Rattus norvegicus, Comparative Toxicogenomics Database, MeSH C552719

Interactions in context:
- PF-4708671 promotes the reaction [Isoflurane results in increased cleavage of CASP3 protein] (PMID 25597859)
- PF-4708671 promotes the reaction [Isoflurane results in decreased expression of DLG4 protein] (PMID 25597859)

Effects on cell and tissue processes:
- PF-4708671 promotes the reaction [Isoflurane results in increased apoptotic process], in Embryonic Structures, Hippocampus, Cells, Cultured (PMID 25597859)
